DNASE1
Organism: Homo sapiens
Identifier: P24855
Protein name: Deoxyribonuclease-1

Regulation collected from pathway and interaction resources:
- RUNX3 (Runt-related transcription factor 3) induces transcription of DNASE1 [SIGNOR, TRRUST, DoRothEA confidence D; PMID 17956589]
- Binding partners, no direction known: ACTA1 [HPRD, SPIKE; PMID 11707283, 2395459]

Intercellular roles and location: ecm, extracellular, intracellular, secreted